DIT2 (SGD:S000002810)
GO-CAM causal activity model. Organism: Saccharomyces cerevisiae S288C.

Annotated activities:
- DIT2 has NADPH dehydrogenase activity [direct assay: PMID 29365103]
- DIT2 acts in ascospore wall assembly [direct assay: PMID 8183942]
Other statements:
- DIT2 (located in endoplasmic reticulum) [direct assay: PMID 29365103]